iCN900: ATP-driven transport
Organism: Clostridioides difficile 630
41 reactions and 76 genes.

1. NAabc
   ATP [cytosol] + H2O [cytosol] + Sodium [extracellular space] -> ADP [cytosol] + H+ [cytosol] + Sodium [cytosol] + Phosphate [cytosol]
   Genes: CD630_16140 or CD630_16590 or CD630_05910 or CD630_16150

2. TAGabc
   ATP [cytosol] + H2O [cytosol] + D-Tagaturonate [extracellular space] -> ADP [cytosol] + 2 H+ [cytosol] + Phosphate [cytosol] + D-Tagaturonate [cytosol]

3. PPATabc
   ATP [cytosol] + H2O [cytosol] + Phosphonate [extracellular space] -> ADP [cytosol] + H+ [cytosol] + Phosphate [cytosol] + Phosphonate [cytosol]
   Genes: phnL or phnK

4. L-glutamate transport via ABC system, EC 3.6.3.21
   ATP [cytosol] + L-Glutamate [extracellular space] + H2O [cytosol] -> ADP [cytosol] + L-Glutamate [cytosol] + H+ [cytosol] + Phosphate [cytosol]
   Genes: CD630_17750 or CD630_17760 or CD630_21720 or CD630_07520 or CD630_07510

5. L-asparagine transport via ABC system
   L-Asparagine [extracellular space] + ATP [cytosol] + H2O [cytosol] -> ADP [cytosol] + L-Asparagine [cytosol] + H+ [cytosol] + Phosphate [cytosol]
   Genes: CD630_17750 or CD630_17760 or CD630_21720 or CD630_07520 or CD630_07510

6. Glycine betaine transport via ABC system
   ATP [cytosol] + Glycine betaine [extracellular space] + H2O [cytosol] -> ADP [cytosol] + Glycine betaine [cytosol] + H+ [cytosol] + Phosphate [cytosol]
   Genes: opuCA and opuCC and CD630_32150

7. L-aspartate transport via ABC system, EC 3.6.3.21
   L-Aspartate [extracellular space] + ATP [cytosol] + H2O [cytosol] -> ADP [cytosol] + L-Aspartate [cytosol] + H+ [cytosol] + Phosphate [cytosol]
   Genes: CD630_17750 or CD630_17760 or CD630_21720 or CD630_07520 or CD630_07510

8. Putrescine transport via ABC system, EC 3.6.3.31
   ATP [cytosol] + H2O [cytosol] + Putrescine [extracellular space] -> ADP [cytosol] + H+ [cytosol] + Phosphate [cytosol] + Putrescine [cytosol]
   Genes: potA and potC and potB and potD

9. D-methionine transport via ABC system
   ATP [cytosol] + H2O [cytosol] + D-Methionine [extracellular space] -> ADP [cytosol] + H+ [cytosol] + D-Methionine [cytosol] + Phosphate [cytosol]
   Genes: metN and metI and metQ and CD630_16530

10. Choline transport via ABC system
   ATP [cytosol] + Choline [extracellular space] + H2O [cytosol] -> ADP [cytosol] + Choline [cytosol] + H+ [cytosol] + Phosphate [cytosol]
   Genes: opuCA and opuCC and CD630_32150

11. L-glutamine transport via ABC system, EC 3.6.3.21
   ATP [cytosol] + L-Glutamine [extracellular space] + H2O [cytosol] -> ADP [cytosol] + L-Glutamine [cytosol] + H+ [cytosol] + Phosphate [cytosol]
   Genes: CD630_17750 or CD630_17760 or CD630_21720 or CD630_07520 or CD630_07510

12. Phosphate transport via ABC system, EC 3.6.3.27
   ATP [cytosol] + H2O [cytosol] + Phosphate [extracellular space] -> ADP [cytosol] + H+ [cytosol] + 2 Phosphate [cytosol]
   Genes: pstC or pstA or pstS or pstB

13. L-arginine transport via ABC system, EC 3.6.3.21
   L-Arginine [extracellular space] + ATP [cytosol] + H2O [cytosol] -> ADP [cytosol] + L-Arginine [cytosol] + H+ [cytosol] + Phosphate [cytosol]
   Genes: CD630_17750 or CD630_17760 or CD630_21720 or CD630_07520 or CD630_07510

14. L-histidine transport via ABC system, EC 3.6.3.21
   ATP [cytosol] + H2O [cytosol] + L-Histidine [extracellular space] -> ADP [cytosol] + H+ [cytosol] + L-Histidine [cytosol] + Phosphate [cytosol]
   Genes: CD630_17750 or CD630_17760 or CD630_21720 or CD630_07520 or CD630_07510

15. TYRabc
   ATP [cytosol] + H2O [cytosol] + L-Tyrosine [extracellular space] -> ADP [cytosol] + H+ [cytosol] + Phosphate [cytosol] + L-Tyrosine [cytosol]
   Genes: CD630_17750 or CD630_17760 or CD630_21720 or CD630_07520 or CD630_07510

16. Zinc transport via ABC system, EC 3.6.3.5
   ATP [cytosol] + H2O [cytosol] + Zinc [extracellular space] -> ADP [cytosol] + H+ [cytosol] + Phosphate [cytosol] + Zinc [cytosol]
   Genes: CD630_03130

17. G3Pabc
   ATP [cytosol] + Glyceraldehyde 3-phosphate [extracellular space] + H2O [cytosol] -> ADP [cytosol] + H+ [cytosol] + Phosphate [cytosol] + Sn-glycerol-3-phosphate [cytosol]
   Genes: CD630_34170 and CD630_34160 and CD630_34150 and CD630_34140

18. Iron (II) transport via ABC system
   ATP [cytosol] + Fe2+ [extracellular space] + H2O [cytosol] -> ADP [cytosol] + Fe2+ [cytosol] + H+ [cytosol] + Phosphate [cytosol]
   Genes: CD630_16470 or CD630_16480 or CD630_16490 or CD630_16500

19. NO3abc
   ATP [cytosol] + H2O [cytosol] + Nitrate [extracellular space] -> ADP [cytosol] + H+ [cytosol] + Nitrate [cytosol] + Phosphate [cytosol]
   Genes: (CD630_10000 and CD630_10010 and CD630_09990) or (CD630_19790 and CD630_19780 and CD630_19800) or CD630_23610 or CD630_23650 or (CD630_19040 and ssuA2 and ssuB2)

20. L-cysteine transport via ABC system, EC 3.6.3.21
   ATP [cytosol] + L-Cysteine [extracellular space] + H2O [cytosol] -> ADP [cytosol] + L-Cysteine [cytosol] + H+ [cytosol] + Phosphate [cytosol]
   Genes: CD630_17750 or CD630_17760 or CD630_21720 or CD630_07520 or CD630_07510

21. CO1abc
   ATP [cytosol] + Cob(I)yrinate a,c diamide [extracellular space] + H2O [cytosol] -> ADP [cytosol] + Cob(I)yrinate a,c diamide [cytosol] + Phosphate [cytosol]
   Genes: (fhuC and fhuG and fhuD) or (CD630_29750 and fhuB and fhuD)

22. L-methionine transport via ABC system
   ATP [cytosol] + H2O [cytosol] + L-Methionine [extracellular space] -> ADP [cytosol] + H+ [cytosol] + L-Methionine [cytosol] + Phosphate [cytosol]
   Genes: CD630_17750 or CD630_17760 or CD630_21720 or CD630_07520 or CD630_07510

23. TRPabc
   ATP [cytosol] + H2O [cytosol] + L-Tryptophan [extracellular space] -> ADP [cytosol] + H+ [cytosol] + Phosphate [cytosol] + L-Tryptophan [cytosol]
   Genes: CD630_17750 or CD630_17760 or CD630_21720 or CD630_07520 or CD630_07510

24. Spermidine transport via ABC system, EC 3.6.3.31
   ATP [cytosol] + H2O [cytosol] + Spermidine [extracellular space] -> ADP [cytosol] + H+ [cytosol] + Phosphate [cytosol] + Spermidine [cytosol]
   Genes: potA or potC

25. L-lysine transport via ABC system, EC 3.6.3.21
   ATP [cytosol] + H2O [cytosol] + L-Lysine [extracellular space] -> ADP [cytosol] + H+ [cytosol] + L-Lysine [cytosol] + Phosphate [cytosol]
   Genes: CD630_17750 or CD630_17760 or CD630_21720 or CD630_07520 or CD630_07510

26. L-leucine transport via ABC system
   ATP [cytosol] + H2O [cytosol] + L-Leucine [extracellular space] -> ADP [cytosol] + H+ [cytosol] + L-Leucine [cytosol] + Phosphate [cytosol]
   Genes: CD630_17750 or CD630_17760 or CD630_21720 or CD630_07520 or CD630_07510

27. L-alanine transport via ABC system
   L-Alanine [extracellular space] + ATP [cytosol] + H2O [cytosol] -> ADP [cytosol] + L-Alanine [cytosol] + H+ [cytosol] + Phosphate [cytosol]
   Genes: CD630_17750 or CD630_17760 or CD630_21720 or CD630_07520 or CD630_07510

28. PHEabc
   ATP [cytosol] + H2O [cytosol] + L-Phenylalanine [extracellular space] -> ADP [cytosol] + H+ [cytosol] + L-Phenylalanine [cytosol] + Phosphate [cytosol]
   Genes: CD630_17750 or CD630_17760 or CD630_21720 or CD630_07520 or CD630_07510

29. Cobalt transport via ABC system
   ATP [cytosol] + Co2+ [extracellular space] + H2O [cytosol] -> ADP [cytosol] + Co2+ [cytosol] + H+ [cytosol] + Phosphate [cytosol]
   Genes: (cbiO2 and cbiO1 and cbiQ and cbiN and cbiM) or (cbiO and cbiQ1 and cbiN and cbiM) or (CD630_04310 and CD630_04300)

30. Calcium transport via ABC system, EC 3.6.3.8
   ATP [cytosol] + Calcium [extracellular space] + H2O [cytosol] -> ADP [cytosol] + Calcium [cytosol] + H+ [cytosol] + Phosphate [cytosol]
   Genes: CD630_18240 or CD630_25030 or CD630_16370 or CD630_28330

31. L-valine transport via ABC system
   ATP [cytosol] + H2O [cytosol] + L-Valine [extracellular space] -> ADP [cytosol] + H+ [cytosol] + Phosphate [cytosol] + L-Valine [cytosol]
   Genes: CD630_17750 or CD630_17760 or CD630_21720 or CD630_07520 or CD630_07510

32. L-proline transport via ABC system
   ATP [cytosol] + H2O [cytosol] + L-Proline [extracellular space] -> ADP [cytosol] + H+ [cytosol] + Phosphate [cytosol] + L-Proline [cytosol]
   Genes: CD630_17750 or CD630_17760 or CD630_21720 or CD630_07520 or CD630_07510

33. Magnesium transport via ABC system, EC 3.6.3.2
   ATP [cytosol] + H2O [cytosol] + Magnesium [extracellular space] -> ADP [cytosol] + H+ [cytosol] + Magnesium [cytosol] + Phosphate [cytosol]
   Genes: mgtA or mgtA1

34. L-threonine transport via ABC system
   ATP [cytosol] + H2O [cytosol] + L-Threonine [extracellular space] -> ADP [cytosol] + H+ [cytosol] + Phosphate [cytosol] + L-Threonine [cytosol]
   Genes: CD630_17750 or CD630_17760 or CD630_21720 or CD630_07520 or CD630_07510

35. Potassium ABC transporter, EC 3.6.3.10, 3.6.3.12
   ATP [cytosol] + H2O [cytosol] + Potassium [extracellular space] -> ADP [cytosol] + H+ [cytosol] + Potassium [cytosol] + Phosphate [cytosol]
   Genes: kdpA and kdpB and kdpC

36. Glycine transport via ABC system
   ATP [cytosol] + Glycine [extracellular space] + H2O [cytosol] -> ADP [cytosol] + Glycine [cytosol] + H+ [cytosol] + Phosphate [cytosol]
   Genes: CD630_17750 or CD630_17760 or CD630_21720 or CD630_07520 or CD630_07510

37. Magnesium transport via ABC system, EC 3.6.3.2
   ATP [cytosol] + H2O [cytosol] + Magnesium [extracellular space] -> ADP [cytosol] + H+ [cytosol] + Magnesium [cytosol] + Phosphate [cytosol]
   Genes: mgtC or CD630_16590 or CD630_05910

38. L-serine transport via ABC system
   ATP [cytosol] + H2O [cytosol] + L-Serine [extracellular space] -> ADP [cytosol] + H+ [cytosol] + Phosphate [cytosol] + L-Serine [cytosol]
   Genes: CD630_17750 or CD630_17760 or CD630_21720 or CD630_07520 or CD630_07510

39. L-isoleucine transport via ABC system
   ATP [cytosol] + H2O [cytosol] + L-Isoleucine [extracellular space] -> ADP [cytosol] + H+ [cytosol] + L-Isoleucine [cytosol] + Phosphate [cytosol]
   Genes: CD630_17750 or CD630_17760 or CD630_21720 or CD630_07520 or CD630_07510

40. D-ribose transport via ABC system, EC 3.6.3.17
   ATP [cytosol] + H2O [cytosol] + D-Ribose [extracellular space] -> ADP [cytosol] + H+ [cytosol] + Phosphate [cytosol] + D-Ribose [cytosol]
   Genes: (rbsA and rbsC and rbsB) or (CD630_15870 and CD630_15880 and CD630_15890)

41. Raffinose transport via ABC system (import)
   ATP [cytosol] + H2O [cytosol] + Raffinose [extracellular space] -> ADP [cytosol] + H+ [cytosol] + Phosphate [cytosol] + Raffinose [cytosol]